Pathway: methylglyoxal degradation
Organism: Pseudomonas putida (strain W619)

Class: Secondary metabolite metabolism

Sub-pathway: (R)-lactate from methylglyoxal
Step 2 of 2: Hydroxyacylglutathione hydrolase, gene gloB (PputW619_3469), UniProt B1JBN3, EC 3.1.2.6
  an S-(2-hydroxyacyl)glutathione + H2O = a 2-hydroxy carboxylate + glutathione + H(+) [RHEA:21864]
  Cofactors: Zn(2+)
  Function: Thiolesterase that catalyzes the hydrolysis of S-D-lactoyl-glutathione to form glutathione and D-lactic acid.
  Evidence for the pathway: by sequence model
